Organisms with evidence: Mycobacterium sp. DSM 3803
Source: MetaCyc

Reaction steps:
1. methanol + a mycofactocinone <=> formaldehyde + a mycofactocinol (EC 1.1.99.37)
   enzyme: mycofactocin-dependent methanol dehydrogenase [Mycobacterium sp. DSM 3803], encoded by mdo (C5MRT8)

Genes (1): mdo

This is the pathway methanol oxidation to formaldehyde III

Identifier: PWY-6509
Pathway class: Methanol Oxidation
Expected taxonomic range: Bacteria
